Ozone
organism not stated, Comparative Toxicogenomics Database, MeSH D010126

Ozone results in increased expression of protein:
- IL1A, IL1B, NOS2, TNF (PMID 10593593)
